MNXR170130: reaction in the MetaNetX namespace

Reaction: UDP (MNXM1102128) + H(+) (MNXM1) + a 1,2-diacyl-3-O-[beta-D-glucopyranosyl-(1->6)-beta-D-galactopyranosyl]-sn-glycerol (MNXM742111) = UDP-alpha-D-glucose (MNXM1364019) + a 1,2-diacyl-3-O-(beta-D-galactosyl)-sn-glycerol (MNXM741362)
Mass and charge balanced.

The same reaction in each source database:
- Rhea 53752: a 1,2-diacyl-3-O-(beta-D-galactosyl)-sn-glycerol + UDP-alpha-D-glucose = a 1,2-diacyl-3-O-[beta-D-glucopyranosyl-(1->6)-beta-D-galactopyranosyl]-sn-glycerol + UDP + H(+)
